mini-ykkC regulon
Enterobacter sp. 638, RegPrecise 3

Biological process: Multidrug resistance
Regulator family: RF01068
Regulog: mini-ykkC - Enterobacteriales
Regulator type: RNA regulatory element
Size: 1 genes in 1 operons
Method: comparative genomics reconstruction; positions are relative to the first gene's start codon

Regulated operons:
Operon ykkC
  Element: TTGCGGGACGACCTG... at -73 (score 42.1)
  ykkC (Ent638_0337): Quaternary ammonium compound-resistance protein sugE
